RFC3 (replication factor C (activator 1) 3, 38kDa)
Signalling relations curated in SPIKE. Organism: Homo sapiens.

- Member of: RFC (complex)
- Upstream: ATM regulates (effect not stated) RFC3 by phosphorylation [Matsuoka 2007, PMID 17525332]
- Interacts with: RFC4 (Y2H) [PMID 17145710]; RFC2 (Y2H) [PMID 17145710]; RFC1 (Y2H) [PMID 17145710]; PHLDA3 (Y2H) [PMID 17145710]